17S U2 snRNP

Organism: Homo sapiens

Subunits
Calcium homeostasis endoplasmic reticulum protein (CHERP, UniProt Q8IWX8). Involved in calcium homeostasis, growth and proliferation
Probable ATP-dependent RNA helicase DDX46 (DDX46, UniProt Q7L014), EC 3.6.4.13. Plays an essential role in splicing, either prior to, or during splicing A complex formation.
Putative pre-mRNA-splicing factor ATP-dependent RNA helicase DHX15 (DHX15, UniProt O43143), EC 3.6.4.13. Pre-mRNA processing factor involved in disassembly of spliceosomes after the release of mature mRNA (By similarity).
DnaJ homolog subfamily C member 8 (DNAJC8, UniProt O75937)
SWI/SNF-related matrix-associated actin-dependent regulator of chromatin subfamily E member 1-related (HMG20B, UniProt Q9P0W2). Required for correct progression through G2 phase of the cell cycle and entry into mitosis. Required for RCOR1/CoREST mediated repression of neuronal specific gene promoters.
60 kDa heat shock protein, mitochondrial (HSPD1, UniProt P10809). Implicated in mitochondrial protein import and macromolecular assembly. May facilitate the correct folding of imported proteins. May also prevent misfolding and promote the refolding and proper assembly of unfolded polypeptides generated under stress conditions in the mitochondrial matrix.
PHD finger-like domain-containing protein 5A (PHF5A, UniProt Q7RTV0). Acts as a transcriptional regulator by binding to the GJA1/Cx43 promoter and enhancing its up-regulation by ESR1/ER-alpha. Also involved in pre-mRNA splicing.
Poly(U)-binding-splicing factor PUF60 (PUF60, UniProt Q9UHX1). DNA- and RNA-binding protein, involved in several nuclear processes such as pre-mRNA splicing, apoptosis and transcription regulation. In association with FUBP1 regulates MYC transcription at the P2 promoter through the core-TFIIH basal transcription factor. Acts as a transcriptional repressor through the core-TFIIH basal transcription factor. Represses FUBP1-induced transcriptional activation but not basal transcription. Decreases ERCC3 helicase activity. Does not repress TFIIH-mediated transcription in xeroderma pigmentosum complementation group B (XPB) cells. Is also involved in pre-mRNA splicing. Promotes splicing of an intron with weak 3'-splice site and pyrimidine tract in a cooperative manner with U2AF2. Involved in apoptosis induction when overexpressed in HeLa cells. Isoform 6 failed to repress MYC transcription and inhibited FIR-induced apoptosis in colorectal cancer. Isoform 6 may contribute to tumor progression by enabling increased MYC expression and greater resistance to apoptosis in tumors than in normal cells. Modulates alternative splicing of several mRNAs. Binds to relaxed DNA of active promoter regions. Binds to the pyrimidine tract and 3'-splice site regions of pre-mRNA; binding is enhanced in presence of U2AF2. Binds to Y5 RNA in association with TROVE2. Binds to poly(U) RNA
Splicing factor 45 (RBM17, UniProt Q96I25). Splice factor that binds to the single-stranded 3'AG at the exon/intron border and promotes its utilization in the second catalytic step. Involved in the regulation of alternative splicing and the utilization of cryptic splice sites. Promotes the utilization of a cryptic splice site created by the beta-110 mutation in the HBB gene. The resulting frameshift leads to sickle cell anemia.
Splicing factor 3A subunit 1 (SF3A1, UniProt Q15459). Subunit of the splicing factor SF3A required for 'A' complex assembly formed by the stable binding of U2 snRNP to the branchpoint sequence (BPS) in pre-mRNA. Sequence independent binding of SF3A/SF3B complex upstream of the branch site is essential, it may anchor U2 snRNP to the pre-mRNA. May also be involved in the assembly of the 'E' complex.
Splicing factor 3A subunit 2 (SF3A2, UniProt Q15428). Subunit of the splicing factor SF3A required for 'A' complex assembly formed by the stable binding of U2 snRNP to the branchpoint sequence (BPS) in pre-mRNA. Sequence independent binding of SF3A/SF3B complex upstream of the branch site is essential, it may anchor U2 snRNP to the pre-mRNA. May also be involved in the assembly of the 'E' complex.
Splicing factor 3A subunit 3 (SF3A3, UniProt Q12874). Subunit of the splicing factor SF3A required for 'A' complex assembly formed by the stable binding of U2 snRNP to the branchpoint sequence (BPS) in pre-mRNA. Sequence independent binding of SF3A/SF3B complex upstream of the branch site is essential, it may anchor U2 snRNP to the pre-mRNA. May also be involved in the assembly of the 'E' complex.
Splicing factor 3B subunit 1 (SF3B1, UniProt O75533). Subunit of the splicing factor SF3B required for 'A' complex assembly formed by the stable binding of U2 snRNP to the branchpoint sequence (BPS) in pre-mRNA. Sequence independent binding of SF3A/SF3B complex upstream of the branch site is essential, it may anchor U2 snRNP to the pre-mRNA. May also be involved in the assembly of the 'E' complex. Belongs also to the minor U12-dependent spliceosome, which is involved in the splicing of rare class of nuclear pre-mRNA intron.
Splicing factor 3B subunit 6 (SF3B6, UniProt Q9Y3B4). Necessary for the splicing of pre-mRNA. Directly contacts the pre-mRNA branch site adenosine for the first catalytic step of splicing. Enters the spliceosome and associates with the pre-mRNA branch site as part of the 17S U2 or, in the case of the minor spliceosome, as part of the 18S U11/U12 snRNP complex, and thus may facilitate the interaction of these snRNP with the branch sites of U2 and U12 respectively.
Splicing factor 3B subunit 2 (SF3B2, UniProt Q13435). Subunit of the splicing factor SF3B required for 'A' complex assembly formed by the stable binding of U2 snRNP to the branchpoint sequence (BPS) in pre-mRNA. Sequence independent binding of SF3A/SF3B complex upstream of the branch site is essential, it may anchor U2 snRNP to the pre-mRNA. May also be involved in the assembly of the 'E' complex. Belongs also to the minor U12-dependent spliceosome, which is involved in the splicing of rare class of nuclear pre-mRNA intron.
Splicing factor 3B subunit 3 (SF3B3, UniProt Q15393). Subunit of the splicing factor SF3B required for 'A' complex assembly formed by the stable binding of U2 snRNP to the branchpoint sequence (BPS) in pre-mRNA. Sequence independent binding of SF3A/SF3B complex upstream of the branch site is essential, it may anchor U2 snRNP to the pre-mRNA. May also be involved in the assembly of the 'E' complex. Belongs also to the minor U12-dependent spliceosome, which is involved in the splicing of rare class of nuclear pre-mRNA intron.
Splicing factor 3B subunit 4 (SF3B4, UniProt Q15427). Subunit of the splicing factor SF3B required for 'A' complex assembly formed by the stable binding of U2 snRNP to the branchpoint sequence (BPS) in pre-mRNA. Sequence independent binding of SF3A/SF3B complex upstream of the branch site is essential, it may anchor U2 snRNP to the pre-mRNA. May also be involved in the assembly of the 'E' complex. SF3B4 has been found in complex 'B' and 'C' as well. Belongs also to the minor U12-dependent spliceosome, which is involved in the splicing of rare class of nuclear pre-mRNA intron.
Splicing factor 3B subunit 5 (SF3B5, UniProt Q9BWJ5)
Serine/arginine-rich splicing factor 1 (SRSF1, UniProt Q07955). Plays a role in preventing exon skipping, ensuring the accuracy of splicing and regulating alternative splicing. Interacts with other spliceosomal components, via the RS domains, to form a bridge between the 5'- and 3'-splice site binding components, U1 snRNP and U2AF. Can stimulate binding of U1 snRNP to a 5'-splice site-containing pre-mRNA. Binds to purine-rich RNA sequences, either the octamer, 5'-RGAAGAAC-3' (r=A or G) or the decamers, AGGACAGAGC/AGGACGAAGC. Binds preferentially to the 5'-CGAGGCG-3' motif in vitro. Three copies of the octamer constitute a powerful splicing enhancer in vitro, the ASF/SF2 splicing enhancer (ASE) which can specifically activate ASE-dependent splicing. Isoform ASF-2 and isoform ASF-3 act as splicing repressors. May function as export adapter involved in mRNA nuclear export through the TAP/NXF1 pathway.
Survival of motor neuron-related-splicing factor 30 (SMNDC1, UniProt O75940). Necessary for spliceosome assembly. Overexpression causes apoptosis.
U2 small nuclear ribonucleoprotein A' (SNRPA1, UniProt P09661). This protein is associated with sn-RNP U2. It helps the A' protein to bind stem loop IV of U2 snRNA.
Small nuclear ribonucleoprotein-associated proteins B and B' (SNRPB, UniProt P14678). Core component of the spliceosomal U1, U2, U4 and U5 small nuclear ribonucleoproteins (snRNPs), the building blocks of the spliceosome. Thereby, plays an important role in the splicing of cellular pre-mRNAs. Most spliceosomal snRNPs contain a common set of Sm proteins SNRPB, SNRPD1, SNRPD2, SNRPD3, SNRPE, SNRPF and SNRPG that assemble in an heptameric protein ring on the Sm site of the small nuclear RNA to form the core snRNP. As part of the U7 snRNP it is involved in histone 3'-end processing.
U2 small nuclear ribonucleoprotein B'' (SNRPB2, UniProt P08579). Involved in pre-mRNA splicing. This protein is associated with snRNP U2. It binds stem loop IV of U2 snRNA only in presence of the U2A' protein.
Small nuclear ribonucleoprotein Sm D1 (SNRPD1, UniProt P62314). Core component of the spliceosomal U1, U2, U4 and U5 small nuclear ribonucleoproteins (snRNPs), the building blocks of the spliceosome. Thereby, plays an important role in the splicing of cellular pre-mRNAs. Most spliceosomal snRNPs contain a common set of Sm proteins SNRPB, SNRPD1, SNRPD2, SNRPD3, SNRPE, SNRPF and SNRPG that assemble in an heptameric protein ring on the Sm site of the small nuclear RNA to form the core snRNP. May act as a charged protein scaffold to promote snRNP assembly or strengthen snRNP-snRNP interactions through nonspecific electrostatic contacts with RNA.
Small nuclear ribonucleoprotein Sm D2 (SNRPD2, UniProt P62316). Core component of the spliceosomal U1, U2, U4 and U5 small nuclear ribonucleoproteins (snRNPs), the building blocks of the spliceosome. Thereby, plays an important role in the splicing of cellular pre-mRNAs. Most spliceosomal snRNPs contain a common set of Sm proteins SNRPB, SNRPD1, SNRPD2, SNRPD3, SNRPE, SNRPF and SNRPG that assemble in an heptameric protein ring on the Sm site of the small nuclear RNA to form the core snRNP.
Small nuclear ribonucleoprotein Sm D3 (SNRPD3, UniProt P62318). Core component of the spliceosomal U1, U2, U4 and U5 small nuclear ribonucleoproteins (snRNPs), the building blocks of the spliceosome. Thereby, plays an important role in the splicing of cellular pre-mRNAs. Most spliceosomal snRNPs contain a common set of Sm proteins SNRPB, SNRPD1, SNRPD2, SNRPD3, SNRPE, SNRPF and SNRPG that assemble in an heptameric protein ring on the Sm site of the small nuclear RNA to form the core snRNP. As part of the U7 snRNP it is involved in histone 3'-end processing.
Small nuclear ribonucleoprotein E (SNRPE, UniProt P62304). Core component of the spliceosomal U1, U2, U4 and U5 small nuclear ribonucleoproteins (snRNPs), the building blocks of the spliceosome. Thereby, plays an important role in the splicing of cellular pre-mRNAs. Most spliceosomal snRNPs contain a common set of Sm proteins SNRPB, SNRPD1, SNRPD2, SNRPD3, SNRPE, SNRPF and SNRPG that assemble in an heptameric protein ring on the Sm site of the small nuclear RNA to form the core snRNP. As part of the U7 snRNP it is involved in histone 3'-end processing. May indirectly play a role in hair development.
Small nuclear ribonucleoprotein F (SNRPF, UniProt P62306). Core component of the spliceosomal U1, U2, U4 and U5 small nuclear ribonucleoproteins (snRNPs), the building blocks of the spliceosome. Thereby, plays an important role in the splicing of cellular pre-mRNAs. Most spliceosomal snRNPs contain a common set of Sm proteins SNRPB, SNRPD1, SNRPD2, SNRPD3, SNRPE, SNRPF and SNRPG that assemble in an heptameric protein ring on the Sm site of the small nuclear RNA to form the core snRNP. As part of the U7 snRNP it is involved in histone 3'-end processing.
Small nuclear ribonucleoprotein G (SNRPG, UniProt P62308). Core component of the spliceosomal U1, U2, U4 and U5 small nuclear ribonucleoproteins (snRNPs), the building blocks of the spliceosome. Thereby, plays an important role in the splicing of cellular pre-mRNAs. Most spliceosomal snRNPs contain a common set of Sm proteins SNRPB, SNRPD1, SNRPD2, SNRPD3, SNRPE, SNRPF and SNRPG that assemble in an heptameric protein ring on the Sm site of the small nuclear RNA to form the core snRNP. Appears to function in the U7 snRNP complex that is involved in histone 3'-end processing.
U2 snRNP-associated SURP motif-containing protein (U2SURP, UniProt O15042)
Heat shock protein 75 kDa, mitochondrial (TRAP1, UniProt Q12931). Chaperone that expresses an ATPase activity. Involved in maintaining mitochondrial function and polarization, most likely through stabilization of mitochondrial complex I. Is a negative regulator of mitochondrial respiration able to modulate the balance between oxidative phosphorylation and aerobic glycolysis. The impact of TRAP1 on mitochondrial respiration is probably mediated by modulation of mitochondrial SRC and inhibition of SDHA.
Splicing factor U2AF 35 kDa subunit (U2AF1, UniProt Q01081). Plays a critical role in both constitutive and enhancer-dependent splicing by mediating protein-protein interactions and protein-RNA interactions required for accurate 3'-splice site selection. Recruits U2 snRNP to the branch point. Directly mediates interactions between U2AF2 and proteins bound to the enhancers and thus may function as a bridge between U2AF2 and the enhancer complex to recruit it to the adjacent intron.
Splicing factor U2AF 65 kDa subunit (U2AF2, UniProt P26368). Necessary for the splicing of pre-mRNA. By recruiting PRPF19 and the PRP19C/Prp19 complex/NTC/Nineteen complex to the RNA polymerase II C-terminal domain (CTD), and thereby pre-mRNA, may couple transcription to splicing (PubMed:21536736). Induces cardiac troponin-T (TNNT2) pre-mRNA exon inclusion in muscle. Regulates the TNNT2 exon 5 inclusion through competition with MBNL1. Binds preferentially to a single-stranded structure within the polypyrimidine tract of TNNT2 intron 4 during spliceosome assembly. Required for the export of mRNA out of the nucleus, even if the mRNA is encoded by an intron-less gene. Represses the splicing of MAPT/Tau exon 10.